oleoylethanolamide
organism not stated, Comparative Toxicogenomics Database, MeSH C488250

Oleoylethanolamide results in increased activity of protein:
- TRPV1 (PMID 15879057)

Interactions in context:
- FAAH protein results in increased hydrolysis of oleoylethanolamide (PMID 21830831)
- oleoylethanolamide binds to and results in increased activity of GPR119 protein (PMID 21361292)
- oleoylethanolamide binds to and affects the activity of PPARA protein (PMID 15879057)
- oleoylethanolamide binds to and results in increased activity of PPARA protein (PMID 19403796)
